EC 1.1.1.59: 3-hydroxypropionate dehydrogenase

Reaction catalysed:
- 3-hydroxypropanoate + NAD(+) = 3-oxopropanoate + NADH + H(+)
Class: Oxidoreductases (EC 1.-.-.-) > Acting on the CH-OH group of donors (EC 1.1.-.-) > With NAD(+) or NADP(+) as acceptor (EC 1.1.1.-)
Rhea reactions: 3-hydroxypropanoate + NAD(+) = 3-oxopropanoate + NADH + H(+) (RHEA:13357)
